SULT1A3 (Homo sapiens): relations recorded in PathBank
Pathway Commons derived these pairs by rule from the database's reactions. Any PMIDs belong to those reactions, and may not test the pair.

SULT1A3 catalyses a step that follows the step catalysed by PAPSS2 [PMID 3860259, 6139755, 6770210, 6950087, 8126143, 9463486 and 14 more].